trehalose biosynthesis VII (MetaCyc pathway; reactions matched in BKMS-react)

- alpha,alpha-trehalose synthase (EC 2.4.1.245); no enzyme assigned: UDP-glucose + D-glucose = alpha,alpha-1,1-trehalose + UDP
   note: natural substrates
   ids: MetaCyc RXN-9613; BRENDA BS380379
Gene names in square brackets are Swiss-Prot proteins with that EC number.